Left side:
- 1-O-methyl-(9Z,12Z)-octadecadienoate [methyl linoleate]: CHEBI:69080; formula C19H34O2, charge 0; SMILES CCCCC/C=C\C/C=C\CCCCCCCC(=O)OC
- O2 [dioxygen]: CHEBI:15379; formula O2, charge 0; SMILES O=O
Right side:
- 1-O-methyl-(9R)-hydroperoxy-(10E,12Z)-octadecadienoate [methyl (9R,10E,12Z)-9-hydroperoxyoctadeca-10,12-dienoate]: CHEBI:145036; formula C19H34O4, charge 0; SMILES CCCCC/C=C\C=C\[C@@H](CCCCCCCC(=O)OC)OO
Reaction SMILES (left to right): CCCCC/C=C\C/C=C\CCCCCCCC(=O)OC.O=O>>CCCCC/C=C\C=C\[C@@H](CCCCCCCC(=O)OC)OO
Status: approved, chemically balanced.

Enzymes curated in Swiss-Prot (3 proteins, 3 organisms):
- Mus musculus (Mouse): Alox12b, Arachidonate 12-lipoxygenase, 12R-type (O70582; physiological direction left-to-right; experimental; PMID:11256953, PMID:16129665)
- Homo sapiens (Human): ALOX12B, Arachidonate 12-lipoxygenase, 12R-type (O75342; physiological direction left-to-right; by similarity)
- Rattus norvegicus (Rat): Alox12b, Arachidonate 12-lipoxygenase, 12R-type (Q2KMM4; physiological direction left-to-right; by similarity)

Literature: PMID:16129665, PMID:11256953

These participants make up RHEA:61872: 1-O-methyl-(9Z,12Z)-octadecadienoate + O2 = 1-O-methyl-(9R)-hydroperoxy-(10E,12Z)-octadecadienoate
